H1-8: pathway-derived functional interactions
Reactome functional interaction network. Organism: Homo sapiens.

H1-8 is acted on by [catalysis, shared input] HIRA, NPM2.
H1-8 is functionally linked, without direction, to [same complex, shared input] DFFB, H2AX, H3-3A, H4C1.
H1-8 is functionally linked, without direction, to [same complex] HMGB2.